Possible Homo sapiens genes, matched automatically to the figure's text: IL1B, ACE2, CAT

Caption: Mechanisms involved in organ damages associated with COVID-19. Three pathological mechanisms, inflammation due to cytokine storm, oxidative stress and apoptosis, are elucidated to describe respective molecular pathway in response to SARS-CoV-2 infection and to understand the development of tissue injuries with COVID-19.
Paper: Therapeutic options of TCM for organ injuries associated with COVID-19 and the underlying mechanism. Jia-Li Zhang, et al. Phytomedicine. 2021 May;85:153297-153297. PMC7405862, Fig. 1
Pathway figure: Mechanisms involved in organ damages associated with COVID-19
